A lipid-related gene of Saccharomyces cerevisiae S288c (LIPID MAPS Proteome Database).

EC Number: 3.2.1.58
KEGG pathways: Starch and sucrose metabolism
GO function: 1,3-beta-glucanosyltransferase activity (IMP); chitin binding (IEA); glucan endo-1,3-beta-D-glucosidase activity (IDA); glucan exo-1,3-beta-glucosidase activity (IEA)
GO process: carbohydrate metabolic process (IEA); fungal-type cell wall organization (IGI)
GO component: extracellular region (IEA); fungal-type cell wall (IDA)
Domains: Glycoside hydrolase superfamily; Glycoside hydrolase, catalytic domain; Glycoside hydrolase, family 17

The entry described above is BGL2, Bgl2p (Saccharomyces cerevisiae S288c).